Organism: Pseudomonas aeruginosa PAO1
Location: Cytoplasmic
General function: type IV pilus-dependent motility, transport
Specific function: ATP binding, endodeoxyribonuclease activity, producing 5'-phosphomonoesters

Protein: twitching motility protein PilU type 4 fimbrial biogenesis protein PilU (pilU, PA0396)